Organism: Mycobacterium bovis (strain ATCC BAA-935 / AF2122/97)

Member: Glucose-1-phosphate adenylyltransferase, gene glgC (BQ2027_MB1245), UniProt P64242, EC 2.7.7.27
  alpha-D-glucose 1-phosphate + ATP + H(+) = ADP-alpha-D-glucose + diphosphate [RHEA:12120]
  Evidence for the pathway: curator inference

Pathway: capsule polysaccharide biosynthesis (capsule biogenesis) in Mycobacterium bovis (strain ATCC BAA-935 / AF2122/97).
